Reaction: H(+) (MNXM1) [side 1] + stellariose (MNXM21878) [side 1] + ADP (MNXM40333) [side 1] + phosphate (MNXM9) [side 1] = stellariose (MNXM21878) [side 2] + ATP (MNXM3) [side 1] + H2O (WATER) [side 1]
Mass and charge balanced. Transport between compartments.

The same reaction in each source database:
- ModelSEED: H2O [inside] + ATP [inside] + stellariose [outside] = ADP [inside] + Phosphate [inside] + H+ [inside] + stellariose [inside]

Names: ATP phosphohydrolase (disaccharide-importing); 3.6.3.18-RXN.ce.metaexp.CPD-12463_CPD-12463; oligosaccharide-transporting ATPase
EC numbers: 3.6.3.18 (Transferred entry: 7.5.2.2)
Source identifiers: ModelSEED rxn18500
MetaNetX MNXR174820
